Relations of Homo sapiens GLRA1 in Comparative Toxicogenomics Database, through Pathway Commons
This database curates links between chemicals and genes. Its gene-to-gene pairs are inferred by rule, often only because both genes are linked to the same chemical, so the cited papers may not show a direct effect.

GLRA1 has its state changed by ATOX1 [PMID 16842826, 32278528]; ATP7A [PMID 11350187, 14985339, 15467011, 15923132, 16842826, 21336677 and 5 more]; ATP7B [PMID 16549536, 16842826, 24368744, 24522273, 32278528]; CA1 [PMID 16842826, 23720494]; CLDN3 [PMID 16842826, 23053666]; CLDN4 [PMID 16842826, 23053666]; DEK [PMID 15081878, 28558019]; EGF [PMID 1502195, 16842826]; HSPA1B [PMID 16513158, 16842826]; IFNA1 [PMID 16005709, 16842826]; IFNA13 [PMID 16005709, 16842826]; IFNG [PMID 16842826, 19306086]; IL1A [PMID 1502195, 9278552, 16842826]; IL1B [PMID 1502195, 16842826]; IL6 [PMID 16513158, 16842826, 20471814, 21333594]; LEP [PMID 10965932, 16842826]; MCOLN1 [PMID 16842826, 20864526]; MIR182 [PMID 16842826, 22045813]; MIR183 [PMID 16842826, 22045813]; MIR96 [PMID 16842826, 22045813]; MTHFR [PMID 16842826, 24583748]; NBDY [PMID 16842826, 23720494]; NGB [PMID 16842826, 19154338]; PPCDC [PMID 16842826, 23720494]; PSEN1 [PMID 16842826, 21239495].
GLRA1 has its state changed by SCO1 [PMID 16842826, 21563821]; SCO2 [PMID 16842826, 21563821, 23345593]; SELENBP1 [PMID 16842826, 23720494]; SLC11A2 [PMID 16842826, 19306086]; SLC22A3 [PMID 15081878, 16263091]; SLC30A1 [PMID 16842826, 18615482]; SLC30A2 [PMID 16842826, 17065149, 17126599, 17349999, 19494234, 19496757]; SLC30A3 [PMID 16842826, 17349999]; SLC30A5 [PMID 16842826, 17234632]; SLC30A8 [PMID 16842826, 16984975]; SLC31A1 [PMID 16842826, 25594011, 32278528]; SLC31A2 [PMID 16842826, 24522273]; SLC39A1 [PMID 11301334, 12888280, 14525987, 15322118, 16842826, 17126599 and 1 more]; SLC39A4 [PMID 12801924, 14709598, 15322118, 16842826, 17126599, 17202136]; SLC39A6 [PMID 12839489, 16842826, 17126599, 18272141]; SLC39A8 [PMID 16842826, 18390834]; SMIM1 [PMID 16842826, 23720494]; TNF [PMID 7532385, 16513158, 16842826, 19306086]; TRPM7 [PMID 16842826, 30770447]; TRPV5 [PMID 16842826, 23968883]; TRPV6 [PMID 16842826, 21146870].
GLRA1 is affected by 1,1,1-trichloroethane [PMID 10825391]; 2,2,2-trifluoroethanol [PMID 10683198]; Atropine; CGP 52608 [PMID 28238834]; Copper [PMID 16842826]; Ether [PMID 10683198]; RU 5135; Zinc deficiency [PMID 15081878]; acetaldehyde [PMID 11707631]; aflatoxin B1 [PMID 27153756]; aristolochic acid A [PMID 33212167]; arsenite(3-) [PMID 23974009]; benzo[a]pyrene [PMID 27901495]; bis(2-ethylhexyl) phthalate [PMID 31163220]; bisphenol F [PMID 31601247]; brucine; butanethiol [PMID 11049924]; chloral hydrate [PMID 10683198]; chlorobutanol [PMID 10683198]; enflurane [PMID 10683198, 10825391]; ethanol [PMID 10825391]; fipronil [PMID 22035056]; fulvestrant [PMID 31601247]; genistein [PMID 20719748]; glycine [PMID 27958714, 32209479, 32702364].
GLRA1 is affected by hexachlorocyclohexane [PMID 22035056]; isoflurane [PMID 10683198]; ivermectin [PMID 25231486, 27958714]; leflunomide [PMID 28988120]; methoxyflurane [PMID 10683198]; picrotoxin; pregnenolone sulfate [PMID 15081878]; propane-1-thiol [PMID 11049924]; quercetin [PMID 20719748]; sarin [PMID 19522546]; sevoflurane [PMID 10683198]; strychnine [PMID 7752562, 20719748]; taurine; tert-butanol [PMID 10683198]; toluene [PMID 10825391]; tribromoethanol [PMID 10683198]; trichloroethene [PMID 10825391]; valproic acid [PMID 29154799].
GLRA1 is in a complex with RORA.